L-cysteine biosynthesis in Lacticaseibacillus casei (Lactobacillus casei)

Class: Amino-acid biosynthesis

Sub-pathway: L-cysteine from L-serine
Step 1 of 2: Serine O-acetyltransferase, gene cysE, UniProt A0A120HUS7, EC 2.3.1.30
  L-serine + acetyl-CoA = O-acetyl-L-serine + CoA [RHEA:24560] PMID:26790714
  Evidence for the pathway: curator inference (PMID:26790714)
